IRAK4 (Homo sapiens): relations recorded in PhosphoSitePlus

IRAK4 changes the state of IRAK1 [PMID 8599092, 10217414, 11923871, 11960013, 12217523, 12297423 and 11 more]; PELI1 [PMID 12860405, 19264966, 21204785, 23312004, 24719451, 27251275].
IRAK4 controls phosphorylation of IRAK1 [PMID 11960013, 12217523, 12620219, 12721283, 12893815, 14625308 and 5 more]; NCF1 [PMID 8089108, 8626435, 9857051, 10559253, 11535139, 12056906 and 27 more]; PELI1 [PMID 19264966, 21204785, 23312004, 24719451, 27251275].